One subsystem of iEcDH1_1363, a genome-scale metabolic model of Escherichia coli DH1: 14 reactions and 21 genes.
The model file names no subsystems; reactions are grouped by the subsystem or pathway that their identifiers have in BiGG, VMH, KEGG or MetaCyc, so a group may be only a fragment of its pathway.

1. Fumarate reductase, EC 1.3.99.1
   2-Demethylmenaquinol 8 + Fumarate → 2-Demethylmenaquinone 8 + Succinate  (cytosol)
   Genes: EcDH1_3839 and EcDH1_3838 and EcDH1_3837 and EcDH1_3836

2. Succinyl-CoA synthetase (ADP-forming), EC 6.2.1.5
   ATP + Coenzyme A + Succinate ⇌ ADP + Phosphate + Succinyl-CoA  (cytosol)
   Genes: EcDH1_2908 and EcDH1_2907

3. Fumarase, EC 4.2.1.2
   Fumarate + H2O ⇌ L-Malate  (cytosol)
   Genes: EcDH1_2031 or EcDH1_2032

4. Malate oxidase, EC 1.1.5.4
   L-Malate + O2 ⇌ Hydrogen peroxide + Oxaloacetate  (cytosol)

5. Citrate synthase, EC 2.3.3.16, 2.3.3.1, 2.3.3.3
   Acetyl-CoA + H2O + Oxaloacetate → Citrate + Coenzyme A + H+  (cytosol)
   Genes: EcDH1_2916

6. Aconitase (half-reaction A, Citrate hydro-lyase), EC 4.2.1.3
   Citrate ⇌ Cis-Aconitate + H2O  (cytosol)
   Genes: EcDH1_3484 or EcDH1_2371

7. Aconitase (half-reaction B, Isocitrate hydro-lyase), EC 4.2.1.3
   Cis-Aconitate + H2O ⇌ Isocitrate  (cytosol)
   Genes: EcDH1_3484 or EcDH1_2371

8. Isocitrate dehydrogenase (NADP), EC 1.1.1.42
   Isocitrate + Nicotinamide adenine dinucleotide phosphate ⇌ 2-Oxoglutarate + CO2 + Nicotinamide adenine dinucleotide phosphate - reduced  (cytosol)
   Genes: EcDH1_2511

9. 2-Oxogluterate dehydrogenase, EC 1.2.1.52, 2.3.1.61, 1.8.1.4, 1.2.4.2
   2-Oxoglutarate + Coenzyme A + Nicotinamide adenine dinucleotide → CO2 + Nicotinamide adenine dinucleotide - reduced + Succinyl-CoA  (cytosol)
   Genes: EcDH1_3486 and EcDH1_2910 and EcDH1_2909

10. Citrate lyase, EC 4.1.3.6
   Citrate → Acetate + Oxaloacetate  (cytosol)
   Genes: (EcDH1_3010 and EcDH1_3009 and EcDH1_3008) and EcDH1_3011

11. Malate dehydrogenase, EC 1.1.1.37, 1.1.1.299
   L-Malate + Nicotinamide adenine dinucleotide ⇌ H+ + Nicotinamide adenine dinucleotide - reduced + Oxaloacetate  (cytosol)
   Genes: EcDH1_0470

12. Malate dehydrogenase (ubiquinone 8 as acceptor)
   L-Malate + Ubiquinone-8 → Oxaloacetate + Ubiquinol-8  (cytosol)
   Genes: EcDH1_1448

13. Malate dehydrogenase (menaquinone 8 as acceptor)
   L-Malate + Menaquinone 8 → Menaquinol 8 + Oxaloacetate  (cytosol)
   Genes: EcDH1_1448

14. Fumarate reductase
   Fumarate + Menaquinol 8 → Menaquinone 8 + Succinate  (cytosol)
   Genes: EcDH1_3839 and EcDH1_3838 and EcDH1_3837 and EcDH1_3836

Subsystem: Citric Acid Cycle